Pathway figure: Metabolic model of primary metabolism under hypoxia in L
Paper: Glycolysis and the Tricarboxylic Acid Cycle Are Linked by Alanine Aminotransferase during Hypoxia Induced by Waterlogging of Lotus japonicus. Marcio Rocha, et al. Plant Physiol. 2010 Mar;152(3):1501-1513. PMC2832266, F9

Caption: Metabolic model of primary metabolism under hypoxia in L. japonicus. When respiratory energy production is inhibited by decreased oxygen availability to a plant, drastic changes are observed in the steady-state levels of primary metabolites. Here, a model is described that agrees with the changes in metabolite levels and enzyme activities observed in L. japonicus during waterlogging. Pyruvate production is enhanced due to the activation of glycolysis (Pasteur effect). To keep glycolysis going, cytosolic NAD+ must be continuously regenerated from NADH via fermentation reactions that lead to the accumulation of lactate and ethanol. By producing pyruvate, ATP is formed. Accumulation of pyruvate should be prevented during hypoxia as this activates respiratory oxygen consumption (). Via AlaAT, the amount of pyruvate can be reduced. Moreover, this reaction produces 2-oxoglutarate, which can be used by OGDH and succinate CoA ligase to produce another ATP. Succinate will accumulate as the TCA cycle will be further blocked due to the oxygen limitation at the reaction catalyzed by SDH. The mitochondrial NAD+ that is required to oxidize 2-oxoglutarate can be recycled via the enzyme MDH, which obtains its substrate either via phosphoenolpyruvate carboxylase (PEPC) or via AspAT. The latter enzyme is known to be activated upon anoxia and provides Glu as a substrate for AlaAT. All reactions leading to the production of pyruvate can be catalyzed by enzymes that are located within the mitochondrion. The model explains why Ala and succinate accumulate during anoxia in plants and provides a pathway that improves the ATP production during anoxia.
